Relations of Homo sapiens MAGOHB in Comparative Toxicogenomics Database, through Pathway Commons
Gene-to-gene relations here were derived automatically, often by joining two papers through a shared chemical. They need not mean that one gene acts on the other.

MAGOHB has its expression controlled by NOG [PMID 27188386].
MAGOHB has its state changed by AQP7 [PMID 11972053, 32406909]; AQP9 [PMID 11972053, 19341753, 32406909]; AS3MT [PMID 28537708, 32406909]; CTSL [PMID 23968587, 32406909]; GSTO1 [PMID 16930657, 32406909]; PNP [PMID 12928150, 19248796, 32406909]; SLCO1B1 [PMID 16479312, 32406909].
MAGOHB is affected by Copper [PMID 20971185]; Resveratrol [PMID 19167446]; Yessotoxin [PMID 30679557]; Zinc deficiency [PMID 18356318]; aflatoxin B1 [PMID 30157460]; aristolochic acid A [PMID 33212167]; arsenite(3-) [PMID 32406909]; benzo[a]pyrene [PMID 27901495]; bisphenol A [PMID 25047013, 25181051, 29275510, 32145629, 33670352]; butanal [PMID 26079696]; coumestrol [PMID 19167446]; dorsomorphin [PMID 27188386]; doxorubicin [PMID 29803840]; ivermectin [PMID 32959892]; methylmercury chloride [PMID 28001369]; nickel atom [PMID 25583101]; pentanal [PMID 26079696]; phenylmercury acetate [PMID 26272509, 27188386]; sunitinib [PMID 31533062]; torkinib [PMID 30679557]; urethane [PMID 28818685]; valproic acid [PMID 28001369]; vorinostat [PMID 27188386].
MAGOHB is in a complex with G3BP1.